pimagedine
Rattus norvegicus, Comparative Toxicogenomics Database, MeSH C004479

Pimagedine results in increased expression of mRNA:
- Col1a1, Mmp13, Mmp14, Serpine1, Tgfb1, Timp1 (PMID 18380797)

Pimagedine affects the expression of mRNA:
- mt-Co1, Nos2 (PMID 17936468)
- Nos1 (PMID 22777123)

Pimagedine results in decreased expression of mRNA:
- Atp2b1 (PMID 15003327)
- Nos2 (PMID 12473873)

Pimagedine affects the activity of protein:
- mt-Co1 (PMID 17936468)

Pimagedine affects the expression of protein:
- Nos2 (PMID 22777123)

Pimagedine results in decreased activity of protein:
- Nos2 (PMID 14729435)

Pimagedine results in decreased expression of protein:
- Nos2 (PMID 12473873)

Interactions in context:
- pimagedine inhibits the reaction [Methylmalonic Acid results in increased expression of AIF1 protein] (PMID 28223158)
- pimagedine inhibits the reaction [Doxorubicin results in increased expression of ALB protein] (PMID 22287321)
- pimagedine inhibits the reaction [Isoproterenol results in increased activity of AOC1 protein] (PMID 6218830)
- pimagedine inhibits the reaction [Nitroglycerin results in increased expression of CALCA mRNA] (PMID 14729435)
- pimagedine inhibits the reaction [Estradiol results in increased activity of CASP3 protein] (PMID 15545282)
- [pimagedine co-treated with Fatty Acids, Omega-3] inhibits the reaction [Streptozocin results in increased activity of CAT protein] (PMID 12123627)
- pimagedine inhibits the reaction [Cyclophosphamide results in decreased expression of CAT protein] (PMID 19107871)
- pimagedine inhibits the reaction [Doxorubicin results in decreased expression of CAT protein] (PMID 22287321)
- pimagedine inhibits the reaction [Sodium Selenite results in decreased activity of CAT protein] (PMID 19481068)
- pimagedine inhibits the reaction [Isoproterenol results in increased expression of CYBA mRNA] (PMID 18594475)
- pimagedine inhibits the reaction [Mercuric Chloride results in increased expression of EDN1 mRNA] (PMID 9853001)
- pimagedine inhibits the reaction [Isoproterenol results in increased expression of EDNRA mRNA] (PMID 18594475)
- pimagedine inhibits the reaction [Lipopolysaccharides results in decreased expression of FMO1 mRNA] (PMID 10462538)
- pimagedine inhibits the reaction [Lipopolysaccharides results in decreased expression of FMO1 protein] (PMID 10462538)
- [7-nitroindazole co-treated with pimagedine] promotes the reaction [Capsaicin results in increased expression of GFAP protein] (PMID 20826152)
- [7-nitroindazole co-treated with pimagedine] results in increased expression of GFAP protein (PMID 20826152)
- pimagedine inhibits the reaction [Capsaicin results in increased expression of GFAP protein] (PMID 20826152)
- pimagedine inhibits the reaction [Pyruvaldehyde results in decreased activity of GLO1 protein] (PMID 28919305)
- pimagedine inhibits the reaction [sodium arsenite results in increased expression of GPT protein] (PMID 34006163)
- pimagedine inhibits the reaction [Pyruvaldehyde results in increased expression of GPX1 mRNA] (PMID 28919305)
- pimagedine inhibits the reaction [[IFNG protein co-treated with Lipopolysaccharides] results in increased abundance of Nitric Oxide] (PMID 12911628)
- [pimagedine co-treated with Fatty Acids, Omega-3] inhibits the reaction [Streptozocin results in increased expression of and results in increased secretion of IL1B protein] (PMID 12123627)
- pimagedine inhibits the reaction [Methylmalonic Acid results in increased expression of IL1B protein] (PMID 28223158)
- pimagedine inhibits the reaction [Pyruvaldehyde results in decreased expression of IL1B protein] (PMID 28919305)
- pimagedine inhibits the reaction [Methylmalonic Acid results in increased expression of IL6 protein] (PMID 28223158)
- pimagedine results in decreased phosphorylation of and results in decreased activity of MAPK1 protein (PMID 12473873)
- pimagedine results in decreased phosphorylation of and results in decreased activity of MAPK3 protein (PMID 12473873)
- pimagedine inhibits the reaction [Isoproterenol results in increased expression of MMP9 mRNA] (PMID 18594475)
- pimagedine inhibits the reaction [Indomethacin results in increased activity of MPO protein] (PMID 11713966)
- pimagedine promotes the reaction [Indomethacin results in increased activity of MPO protein] (PMID 18209962)
- pimagedine inhibits the reaction [Acrolein results in increased expression of NOS2 protein] (PMID 22961095)
- pimagedine inhibits the reaction [Cyclophosphamide results in increased activity of NOS2 protein] (PMID 15821589)
- pimagedine inhibits the reaction [endotoxin, Escherichia coli results in increased expression of NOS2 protein] (PMID 17637181)
- pimagedine inhibits the reaction [Hydrochloric Acid results in increased expression of NOS2 protein] (PMID 11574821)
- pimagedine inhibits the reaction [Isoproterenol results in increased expression of NOS2 mRNA] (PMID 18594475)
- pimagedine inhibits the reaction [Lipopolysaccharides results in increased expression of NOS2 protein] (PMID 17637181)
- pimagedine inhibits the reaction [Mercuric Chloride results in increased expression of NOS2 mRNA] (PMID 9810145, 9853001)
- pimagedine inhibits the reaction [Mercuric Chloride results in increased expression of NOS2 protein] (PMID 9810145)
- pimagedine inhibits the reaction [Methotrexate results in increased expression of NOS2 protein] (PMID 29935243)
- pimagedine inhibits the reaction [Methylmalonic Acid results in increased expression of NOS2 protein] (PMID 28223158)
- pimagedine inhibits the reaction [Sodium Selenite results in increased expression of NOS2 mRNA] (PMID 19481068)
- pimagedine inhibits the reaction [Sodium Selenite results in increased expression of NOS2 protein] (PMID 19481068)
- pimagedine inhibits the reaction [testosterone enanthate results in increased expression of NOS2 mRNA] (PMID 20463352)
- [pimagedine inhibits the reaction [testosterone enanthate results in increased expression of NOS2 mRNA]] which results in decreased secretion of Nitrites (PMID 20463352)
- [pimagedine inhibits the reaction [testosterone enanthate results in increased expression of NOS2 mRNA]] which results in increased secretion of Dihydrotestosterone (PMID 20463352)
- [pimagedine inhibits the reaction [testosterone enanthate results in increased expression of NOS2 mRNA]] which results in increased secretion of Testosterone (PMID 20463352)
- [pimagedine co-treated with Pyruvaldehyde] results in increased expression of PPARGC1A protein (PMID 28919305)
- pimagedine inhibits the reaction [endotoxin, Escherichia coli results in increased expression of PTGS2 protein] (PMID 17637181)
- pimagedine inhibits the reaction [Lipopolysaccharides results in increased expression of PTGS2 protein] (PMID 17637181)
- pimagedine inhibits the reaction [Methotrexate results in increased expression of PTGS2 protein] (PMID 29935243)
- pimagedine results in decreased activity of and results in decreased expression of PTGS2 protein (PMID 15067210)
- pimagedine inhibits the reaction [Methotrexate results in increased expression of and affects the localization of RELA protein] (PMID 29935243)
- pimagedine inhibits the reaction [Streptozocin results in decreased expression of S100B protein] (PMID 19494442)
- pimagedine inhibits the reaction [Streptozocin results in increased expression of S100B protein] (PMID 19494442)
- [pimagedine co-treated with Pyruvaldehyde] results in increased expression of SIRT1 protein (PMID 28919305)
- [pimagedine co-treated with Fatty Acids, Omega-3] inhibits the reaction [Streptozocin results in increased expression of and results in increased secretion of TNF protein] (PMID 12123627)
- pimagedine inhibits the reaction [Doxorubicin results in increased expression of TNF protein] (PMID 22287321)
- pimagedine inhibits the reaction [Methylmalonic Acid results in increased expression of TNF protein] (PMID 28223158)

Effects on cell and tissue processes:
- pimagedine inhibits the reaction [sodium arsenite inhibits the reaction [Acetylcholine inhibits the reaction [Phenylephrine results in increased artery smooth muscle contraction]]], in Aorta, Thoracic (PMID 23921152)
- pimagedine inhibits the reaction [sodium arsenite results in increased cell population proliferation], in Liver, Kupffer Cells (PMID 34006163)
- pimagedine inhibits the reaction [[Pyruvaldehyde affects cellular calcium ion homeostasis] which results in increased abundance of Calcium], in Myocytes, Cardiac, Cells, Cultured, Intracellular Space (PMID 38555048)
- pimagedine inhibits the reaction [Estradiol results in increased cellular nitrogen compound metabolic process], in Spermatogonia, Spermatocytes, Spermatids, Cells, Cultured (PMID 15545282)
- pimagedine inhibits the reaction [[Estradiol results in increased cellular nitrogen compound metabolic process] which results in increased abundance of Nitrites], in Spermatogonia, Spermatocytes, Spermatids, Cells, Cultured (PMID 15545282)
- pimagedine affects the reaction [[Raloxifene Hydrochloride affects cGMP metabolic process] which affects the abundance of Cyclic GMP], in Aorta (PMID 28138957)
- pimagedine inhibits the reaction [[sodium arsenite results in increased collagen fibril organization] which results in increased abundance of Hydroxyproline], in Kidney (PMID 34006163)
- pimagedine inhibits the reaction [[sodium arsenite results in increased collagen fibril organization] which results in increased abundance of Hydroxyproline], in Liver (PMID 34006163)
- pimagedine inhibits the reaction [[sodium arsenite affects creatinine metabolic process] which results in increased abundance of Creatinine], in Serum (PMID 34006163)
- pimagedine inhibits the reaction [[sodium arsenite results in increased detection of oxidative stress] which results in decreased abundance of Glutathione], in Kidney (PMID 34006163)
- pimagedine inhibits the reaction [[sodium arsenite results in increased detection of oxidative stress] which results in decreased abundance of Glutathione], in Liver (PMID 34006163)
- pimagedine inhibits the reaction [[sodium arsenite results in increased detection of oxidative stress] which results in increased abundance of Superoxides], in Kidney (PMID 34006163)
- pimagedine inhibits the reaction [[sodium arsenite results in increased detection of oxidative stress] which results in increased abundance of Superoxides], in Liver (PMID 34006163)
- pimagedine inhibits the reaction [[sodium arsenite results in increased detection of oxidative stress] which results in increased abundance of Thiobarbituric Acid Reactive Substances], in Kidney (PMID 34006163)
- pimagedine inhibits the reaction [[sodium arsenite results in increased detection of oxidative stress] which results in increased abundance of Thiobarbituric Acid Reactive Substances], in Liver (PMID 34006163)
- pimagedine inhibits the reaction [Streptozocin results in increased glutathione biosynthetic process], in Kidney (PMID 22116744)
- pimagedine inhibits the reaction [Methylmalonic Acid affects glutathione metabolic process], in Hippocampus (PMID 28223158)
- pimagedine inhibits the reaction [[Methylmalonic Acid affects glutathione metabolic process] which results in decreased abundance of Glutathione], in Hippocampus (PMID 28223158)
- pimagedine inhibits the reaction [sodium arsenite affects glutathione metabolic process], in Brain (PMID 23921152)
- pimagedine inhibits the reaction [[sodium arsenite affects glutathione metabolic process] which results in decreased abundance of Glutathione], in Brain (PMID 23921152)
- pimagedine promotes the reaction [Asbestos, Crocidolite results in increased heterotypic cell-cell adhesion], in Pleura, Cells (PMID 10444523)
- pimagedine promotes the reaction [Asbestos, Serpentine results in increased heterotypic cell-cell adhesion], in Pleura, Cells (PMID 10444523)
- pimagedine inhibits the reaction [Pyruvaldehyde results in decreased insulin secretion], in Pancreas, Islets of Langerhans, Cell Line, Tumor (PMID 28919305)
- pimagedine inhibits the reaction [Streptozocin results in increased lipid catabolic process], in Kidney (PMID 22116744)
- pimagedine inhibits the reaction [Methylmalonic Acid results in increased lipid oxidation], in Hippocampus (PMID 28223158)
- pimagedine inhibits the reaction [[Methylmalonic Acid results in increased lipid oxidation] which results in increased abundance of Malondialdehyde], in Hippocampus (PMID 28223158)
- pimagedine inhibits the reaction [sodium arsenite results in increased lipid oxidation], in Brain (PMID 23921152)
- pimagedine inhibits the reaction [[sodium arsenite results in increased lipid oxidation] which results in increased abundance of Thiobarbituric Acid Reactive Substances], in Brain (PMID 23921152)
- Arginine inhibits the reaction [pimagedine inhibits the reaction [Raloxifene Hydrochloride inhibits the reaction [15-Hydroxy-11 alpha,9 alpha-(epoxymethano)prosta-5,13-dienoic Acid results in increased muscle contraction]]], in Aorta (PMID 28138957)
- pimagedine inhibits the reaction [Raloxifene Hydrochloride inhibits the reaction [15-Hydroxy-11 alpha,9 alpha-(epoxymethano)prosta-5,13-dienoic Acid results in increased muscle contraction]], in Aorta (PMID 28138957)
- pimagedine inhibits the reaction [sodium arsenite results in increased necrotic cell death], in Liver (PMID 34006163)
- pimagedine inhibits the reaction [Methylmalonic Acid results in increased negative regulation of superoxide dismutase activity], in Hippocampus (PMID 28223158)
- pimagedine inhibits the reaction [Methylmalonic Acid results in increased positive regulation of apoptotic process], in Hippocampus, Neurons (PMID 28223158)
- pimagedine inhibits the reaction [Methylmalonic Acid results in increased positive regulation of microglial cell activation], in Hippocampus, Microglia (PMID 28223158)
- pimagedine inhibits the reaction [Estradiol results in increased positive regulation of mitochondrial membrane potential], in Spermatogonia, Spermatocytes, Spermatids, Cells, Cultured (PMID 15545282)
- pimagedine inhibits the reaction [Estradiol results in increased positive regulation of nitric oxide biosynthetic process], in Spermatogonia, Spermatocytes, Spermatids, Cells, Cultured (PMID 15545282)
- pimagedine inhibits the reaction [Methylmalonic Acid results in increased positive regulation of nitric oxide biosynthetic process], in Hippocampus (PMID 28223158)
- pimagedine inhibits the reaction [sodium arsenite results in decreased positive regulation of nitric oxide biosynthetic process], in Serum (PMID 23921152)
- pimagedine inhibits the reaction [[sodium arsenite results in decreased positive regulation of nitric oxide biosynthetic process] which results in decreased abundance of Nitrites], in Serum (PMID 23921152)
- pimagedine inhibits the reaction [Methotrexate results in increased positive regulation of protein import into nucleus], in Intestine, Small, Intestinal Mucosa (PMID 29935243)
- pimagedine inhibits the reaction [[Methotrexate results in increased positive regulation of protein import into nucleus] which affects the localization of RELA protein], in Intestine, Small, Intestinal Mucosa (PMID 29935243)
- pimagedine inhibits the reaction [sodium arsenite results in increased positive regulation of superoxide anion generation], in Aorta, Thoracic (PMID 23921152)
- pimagedine inhibits the reaction [Pyruvaldehyde results in increased reactive oxygen species biosynthetic process], in Pancreas, Islets of Langerhans, Cell Line, Tumor (PMID 28919305)
- pimagedine inhibits the reaction [Pyruvaldehyde affects regulation of heart contraction], in Heart (PMID 38555048)
- pimagedine inhibits the reaction [Streptozocin results in increased superoxide dismutase activity], in Kidney (PMID 22116744)
- pimagedine inhibits the reaction [[sodium arsenite affects urate metabolic process] which results in increased abundance of Uric Acid], in Serum (PMID 34006163)
- pimagedine inhibits the reaction [[sodium arsenite affects urea metabolic process] which results in increased abundance of Urea], in Serum (PMID 34006163)
